# hsa-miR-4526

Organism: Mus musculus
Source: miRTarBase
Content: experimentally tested microRNA to target interactions; genes are those of the organism named

Weak evidence from HITS-CLIP聽, PMID 24038734 (1):
Ints2
